Organism: Escherichia coli (strain SE11)

Sub-pathway: L-glutamate and succinate from L-arginine
Step 1 of 5: Arginine N-succinyltransferase, gene astA (ECSE_1917), UniProt B6IBG7, EC 2.3.1.109
  succinyl-CoA + L-arginine = N(2)-succinyl-L-arginine + CoA + H(+) [RHEA:15185]
  Evidence for the pathway: by sequence model
Step 2 of 5: N-succinylarginine dihydrolase, gene astB (ECSE_1915), UniProt B6IBG5, EC 3.5.3.23
  N(2)-succinyl-L-arginine + 2 H2O + 2 H(+) = N(2)-succinyl-L-ornithine + 2 NH4(+) + CO2 [RHEA:19533]
  Evidence for the pathway: by sequence model
Step 3 of 5: Succinylornithine transaminase, gene astC (ECSE_1918), UniProt B6IBG8, EC 2.6.1.81
  N(2)-succinyl-L-ornithine + 2-oxoglutarate = N-succinyl-L-glutamate 5-semialdehyde + L-glutamate [RHEA:16953]
  Cofactors: pyridoxal 5'-phosphate
  Function: Catalyzes the transamination of N(2)-succinylornithine and alpha-ketoglutarate into N(2)-succinylglutamate semialdehyde and glutamate. Can also act as an acetylornithine aminotransferase.
  Evidence for the pathway: by sequence model
Step 4 of 5: N-succinylglutamate 5-semialdehyde dehydrogenase, gene astD (ECSE_1916), UniProt B6IBG6, EC 1.2.1.71
  N-succinyl-L-glutamate 5-semialdehyde + NAD(+) + H2O = N-succinyl-L-glutamate + NADH + 2 H(+) [RHEA:10812]
  Evidence for the pathway: by sequence model
Step 5 of 5: Succinylglutamate desuccinylase, gene astE (ECSE_1914), UniProt B6IBG4, EC 3.5.1.96
  N-succinyl-L-glutamate + H2O = L-glutamate + succinate [RHEA:15169]
  Cofactors: Zn(2+)
  Function: Transforms N(2)-succinylglutamate into succinate and glutamate.
  Evidence for the pathway: by sequence model

Pathway: L-arginine degradation via AST pathway (amino-acid degradation) in Escherichia coli (strain SE11).
